One subsystem of Casini2022 - genome scale metabolic model (iMTD22IC) of Methanothermobacter thermautotrophicus Delta H (BioModels MODEL2211290001), a genome-scale metabolic model of Methanothermobacter thermautotrophicus str. Delta H: 7 reactions and 5 genes.

1. Mat: Methionine adenosyltransferase, S-adenosylmethionine (SAM) synthase, EC 2.5.1.6
   ATP + H2O + L-Methionine → S-Adenosyl-L-methionine, SAM + Phosphate + Diphosphate + Intracellular proton, H+_c  (cytosol)
   Genes: ISG35_06565
   KEGG R00177

2. DadD: 5'deoxyadenosine deaminase, SIH formation, EC 3.5.4.28
   S-Adenosyl-L-homocysteine, SAH + H2O + Intracellular proton, H+_c ⇌ S-inosyl-L-Homocysteine + Ammonia  (cytosol)
   Genes: ISG35_07185
   KEGG R00193

3. SIHH: S-inosyl-L-homocysteine hydrolase
   H2O + S-inosyl-L-Homocysteine ⇌ L-Homocysteine + Inosine, hypoxanthine-ribose  (cytosol)
   Genes: ISG35_07845

4. AhcY: Adenosylhomocysteinase, EC 3.3.1.1
   S-Adenosyl-L-homocysteine, SAH + H2O ⇌ Adenosine + L-Homocysteine  (cytosol)
   Genes: ISG35_07845
   KEGG R00192

5. DadD: S-methyl-5'-thioadenosine amidohydrolase, EC 3.5.4.31
   5-Methylthioadenosine, methylthioadenosine, MTA + H2O + Intracellular proton, H+_c → S-methyl-5'-thioinosine, MTI + Ammonia  (cytosol)
   Genes: ISG35_07185
   KEGG R09660

6. MTIP: MTI phosphorylase, EC 2.4.2.44
   S-methyl-5'-thioinosine, MTI + Phosphate ⇌ Hypoxanthine + 5-Methylthio-5-deoxy-D-ribose 1-phosphate, MTR 1P, 1-phosphomethylthioribose, 1-PMTR  (cytosol)
   Genes: ISG35_07645
   KEGG R09668

7. MtnA: 5-methylthioribose-1-phosphate isomerase, EC 5.3.1.23
   5-Methylthio-5-deoxy-D-ribose 1-phosphate, MTR 1P, 1-phosphomethylthioribose, 1-PMTR ⇌ 5-methylthio-5-deoxy-D-ribulose 1-phosphate, 1-phosphomethylthioribulose, methylthioribulose 1-phosphate, MTRu-1-P, 1PMT-ribulose  (cytosol)
   Genes: ISG35_08975
   KEGG R04420

Subsystem: Methionine Salvage Pathway, Amino Acids (Methionine, Homocysteine)